3-Methylbutyraldehyde oxime (cpd17444) in ModelSEED biochemistry

formula C5H11NO, charge 0; SMILES CC(C)C/C=N/O; InChIKey JAUPRNSQRRCCRR-GQCTYLIASA-N

Synonyms: (E)-3-methylbutanal oxime

KEGG C17255; MetaCyc CPD-22473

Formed in:
- 2 NADPH + 2 O2 + 2 H+ + L-Leucine => 3 H2O + 2 NADP + CO2 + 3-Methylbutyraldehyde oxime (rxn14376, EC 1.14.13.-)
- 2 O2 + L-Leucine + 2 Reduced flavin <=> 3 H2O + CO2 + 2 H+ + 2 Flavin + 3-Methylbutyraldehyde oxime (rxn58328)
- H+ + N,N-dihydroxy-L-leucine => H2O + CO2 + 3-Methylbutyraldehyde oxime (rxn60358)
Consumed in:
- 3-Methylbutyraldehyde oxime <=> (Z)-3-methylbutanal oxime (rxn57110)
- O2 + 3-Methylbutyraldehyde oxime + Reduced flavin <=> 2 H2O + H+ + Flavin + (S)-4-hydroxy-3-methylbutanenitrile (rxn58311)
- O2 + 3-Methylbutyraldehyde oxime + Reduced flavin <=> 2 H2O + H+ + Flavin + (R)-2-hydroxy-3-methybutanenitrile (rxn58350)
- 3 O2 + 3-Methylbutyraldehyde oxime + 3 Reduced flavin <=> 5 H2O + 3 H+ + 3 Flavin + 4-hydroxy-3-(hydroxymethyl)-2-butenenitrile (rxn58808)